MNXR129841: reaction in the MetaNetX namespace

Reaction: L-phenylalanyl-L-methionine (MNXM129250) + H2O (WATER) = L-methionine (MNXM738804) + L-phenylalanine (MNXM741664)
Mass and charge balanced.
EC numbers: 3.4.13

The same reaction in each source database:
- SABIO-RK 10572: H2O + Phe-Met = Methionine + Phenylalanine
